Possible Homo sapiens genes, matched automatically to the figure's text: FAR1, RAX2, CDC42, POLE

Caption: Internal cues and the mating-pheromone-response pathway converge on the activation of Cdc42. (A) The proximal and distal poles of a daughter cell are specified relative to the position of the mother cell. For budding, axial-budding cells utilize the protein Axl2, the axial landmark, which is positioned in every cell cycle adjacent to the last division site (the proximal pole in daughter cells) by the action of Bud3, Bud4, and Axl1. Bipolar budding cells use distal-pole Bud8 and proximal-pole Bud9 to choose the budding site. The Rax1-Rax2 complex participates in the localization of both Bud8 and Bud9. (B) In late G1, Axl2, Bud8, or Bud9 (depending on cell type and condition) can recruit Bud5, which activates Rsr1, which then brings Cdc24, the Cdc42 GEF, to the membrane to generate a concentrated pool of active Cdc42-GTP. During mating in MATa cells, α-factor binds to its receptor Ste2, and the activated receptor dissociates the G-protein trimer into Gα (not illustrated) and Gβ/Ste4. Ste4 recruits the scaffold protein Ste5 (not illustrated) and the adaptor protein Far1 in complex with Cdc24 to the side of the membrane exposed to the higher concentration of α-factor. As in budding, Cdc24 locally activates Cdc42. (C) Definition of the three angles measured in our studies: θ, the angle of alignment; ϕ, the neck angle; and ω, the angle to the proximal pole.
Paper: Mitotic and pheromone-specific intrinsic polarization cues interfere with gradient sensing in Saccharomyces cerevisiae. Gustavo Vasen, et al. Proc Natl Acad Sci U S A. 2020 Mar 24;117(12):6580-6589. PMC7104260, F1
Pathway figure: Internal cues and the mating-pheromone-response pathway converge on the activation of Cdc42
